# HAS1
Organism: Homo sapiens
Protein name: Hyaluronan synthase 1

Receptors in cell-cell communication lists:
CD44 (CD44 antigen): listed by Cellinker (via LIANA), NicheNet v2